CHEBI:166824+CHEBI:53000+HLA-DRA+HLA-DRB1
Organism: Homo sapiens
Identifier: complex of CHEBI:166824_CHEBI:53000_P01903_P01912

Regulation collected from pathway and interaction resources:
- LAG3 (Lymphocyte activation gene 3 protein) inhibits CHEBI:166824+CHEBI:53000+HLA-DRA+HLA-DRB1 [SIGNOR; PMID 35413245]